a 1-palmitoyl-2-acyl-sn-glycerol 3-phosphate (cpd43820) in ModelSEED biochemistry

formula C20H36O8PR, charge -2; SMILES *C(=O)O[C@H](COC(=O)CCCCCCCCCCCCCCC)COP(=O)([O-])[O-]

MetaCyc 1-Palmitoyl-2-Acyl-Glycerol-P

Formed in:
- 1-Palmitoylglycerol 3-phosphate + ACYL-COA <=> CoA + a 1-palmitoyl-2-acyl-sn-glycerol 3-phosphate (rxn57909)
Consumed in:
- core oligosaccharide-lipid A (E. coli K-12 core type) (no GlcNAc) + a 1-palmitoyl-2-acyl-sn-glycerol 3-phosphate <=> 2-Acyl-sn-glycerol-3-phosphates + a hepta-acylated core oligosaccharide lipid A (E. coli K-12 type) (rxn57250)
- H2O + a 1-palmitoyl-2-acyl-sn-glycerol 3-phosphate <=> Phosphate + a 1-palmitoyl-2-acyl-sn-glycerol (rxn59535)